Possible Homo sapiens genes, matched automatically to the figure's text: CD36, LPL, GPAT3, FASN, MPC1, MPC2, AGPAT2, DGAT2, UCP1, SLC25A44, SLC13A3
Possible Mus musculus genes, matched automatically to the figure's text: Cd36, Lpl, mct1, Gpat3, Fasn, Mpc1, Mpc2, Agpat2, Dgat2, Ucp1, Slc25a44, Slc13a3

Caption: Diagram of substrate utilization and suspected pathways in BAT. Glucose enters the brown adipocyte via GLUT4 and GLUT1 where it undergoes glycolysis to form pyruvate. Pyruvate is converted to lactate and exported from the cell by the monocarboxylate (MCT) transporters, this pathway accounts for the majority of glucose uptake by human BAT during both warm and cold exposure. Following export, lactate may activate GPR81 which inhibits lipolysis. Alternatively, pyruvate can enter the mitochondria and be incorporated into the TCA cycle following conversion to acetyl-CoA. Citrate, one of the TCA cycle intermediates, may also be converted to acetyl-CoA in the cytosol as the first step of de novo lipogenesis (DNL). A proportion of glucose may be converted to glycerol-3-phosphate (Glycerol-3-P), generated from glyceraldehyde-3-phosphate during glycolysis, to form the backbone for replenishment of intracellular triglycerides (TRGs). Free fatty acids (FFAs) hydrolysed from local TRGs are the primary energy substrate used for uncoupled respiration during thermogenesis, which is mediated by mitochondrial UCP1. Glycerol released by this process can either be exported or recycled through conversion to Glycerol-3-P by glycerol kinase (GK) for subsequent TRG synthesis. In addition to DNL, uptake of circulating FFAs either directly or following lipoprotein lipase (LPL)-mediated hydrolysis of triglyceride rich lipoproteins (TRLs) occurs via the fatty acid transporters or potentially by passive diffusion. BAT utilizes other circulating substrates during thermogenesis such as BCAAs, succinate and glutamate which are all likely incorporated into the TCA cycle. Arrows in black indicate substrate transport/movement. Arrows in red represent enzymatic conversion. Wording in black indicate pathway confirmed both in human and rodent BAT. Wording in blue indicate pathways confirmed in rodent BAT. Some reactions have been simplified/omitted for brevity. ACC, acetyl-CoA carboxylase; ACL, ATP citrate lyase; AGPAT2, 1-acyl-sn-glycerol-3-phosphate acyltransferase beta; AQP7, aquaporin-7; ATGL, adipose triglyceride lipase; CD36, fatty acid translocase; CoQ, coenzyme Q; DGAT2, diacylglycerol acyltransferase 2; FABP, fatty acid binding protein; FASN, fatty acid synthase; FATP, fatty acid transport protein; GPAT3, glycerol-3-phosphate acyltransferase 3; GPR81, G-protein coupled receptor 81; HSL, hormone sensitive lipase; LDH, lactate dehydrogenase; MPC1/2, mitochondrial pyruvate carrier 1 and 2; PDH, pyruvate dehydrogenase; SLC13A3, solute carrier family 13 member 3; SLC25A10, solute carrier family 25 member 10; SLC25A44, solute carrier family 25 member 44.
Paper: Substrate Utilization by Brown Adipose Tissue: What’s Hot and What’s Not?. Ben T. McNeill, et al. Front Endocrinol (Lausanne). 2020;11:571659. PMC7545119, F1
Pathway figure: Diagram of substrate utilization and suspected pathways in BAT
